Organism: Homo sapiens

Receptors in cell-cell communication lists:
- LHCGR (Lutropin-choriogonadotropic hormone receptor): listed by OmniPath ligrecextra

Ligand: CGA+CGB1